(CHRNA4)3:(CHRNB2)2 acetylcholine receptor signaling pathway gated by Acetylcholine, calcium transport. (Human)
Organism: Homo sapiens
Type: Gene Ontology causal activity model

Activities:
1. acetylcholine-gated monoatomic cation-selective channel activity, enabled by acetylcholine-gated channel complex (made of CHRNA4, CHRNB2) [direct assay: PMID 17132685]
   calcium(2+) (located in synaptic cleft) => calcium(2+) (located in presynapse) [PMID 17132685]
   occurs in: presynaptic membrane [PMID 17132685]
   part of: acetylcholine receptor signaling pathway (part of synaptic transmission, cholinergic) [PMID 17132685]
   small-molecule activator (+): acetylcholine (located in synaptic cleft)
Other statements:
- synaptic cleft

Gene products: CHRNA4, CHRNB2